Macrophage makeover extreme viral edition: mechanisms of immune subversion and therapeutic perspectives
Macrophage makeover extreme viral edition: mechanisms of immune subversion and therapeutic perspectives. Zoé Fremont-Debaene, et al. J Gen Virol. 2026;107(2). PMC12928704, F1

Immunological functions of macrophages modulated by viral pathogens. The recognition of pathogens via different cellular receptors such as PRRs (NRLs, TLRs), Fcγ receptors and complement receptors can trigger phagocytosis (left side of the scheme), which is the uptake, internalization and degradation of pathogens. Another function triggered by the recognition of pathogens is the production of pro/anti-inflammatory cytokines and IFNs via intracellular signalling cascades such as the NFκB and IRF pathways (middle of the scheme). Type I IFNs engage their surface receptors and activate the JAK-STAT signalling pathway (middle of the scheme). Then, STAT proteins are phosphorylated, dimerize and translocate to the nucleus, where they induce the expression of ISGs, reinforcing the antiviral state of the cell. In parallel, activation of the NLRP3 inflammasome (right side of the scheme) after cellular stress results in caspase-1 activation and the secretion of IL-1β and IL-18, amplifying the inflammatory response. Several viruses (and the viral protein involved when it is known) are positioned along specific signalling pathways, where they act as activators or inhibitors of macrophage functions, illustrating the diverse viral strategies to evade or manipulate the host immune response. Legend for arrows: Full black arrows: activation/continuation of signalling/phagocytic pathways. Dashed black arrows: translation or secretion of cytokines/IFNs. Green arrows: viral activation of a pathway or function. Red arrows: viral inhibition of a pathway or function. Acronyms: TYK (tyrosine-protein kinase), cGAMP (cyclic GMP-AMP), MAVS (mitochondrial antiviral signalling protein), TBK-1 (TANK-binding kinase 1), TRIF (TIR-domain-containing adapter-inducing IFN-β), TIRAP (TIR domain-containing adaptor protein), Myd88 (Myeloid differentiation primary response 88), K (potassium), Na (sodium), NLRP3 (NOD-like receptor family, pyrin domain containing 3), IFNAR (IFN-α/β receptor), APMV (Acanthamoeba polyphaga mimivirus), PIC (pro-inflammatory cytokines), AIC (anti-inflammatory cytokines)

Text mining of the figure suggests these Homo sapiens genes: AIC, MYC, CGAS, MAVS, TBK1, STAT1, STAT2, IRF9, IRF3, IRF7, NLRP3
